Ortholog: oligo-1,6-glucosidase
KEGG ortholog K01182
Symbol: IMA, malL
EC: 3.2.1.10

Reactions catalysed
Sucrose + H2O <=> D-Fructose + D-Glucose (R00801)
Isomaltose + H2O <=> alpha-D-Glucose + D-Glucose (R01718)
Dextrin + H2O <=> D-Glucose + Dextrin (R01791)
Starch(n+1) + H2O <=> alpha-D-Glucose + Starch(n) (R06199)

Pathways
Galactose metabolism (map00052)
Starch and sucrose metabolism (map00500)
Metabolic pathways (map01100)

Functional classification
Enzymes > 3. Hydrolases > 3.2  Glycosylases > 3.2.1  Glycosidases, i.e. enzymes that hydrolyse O- and S-glycosyl compounds > 3.2.1.10  oligo-1,6-glucosidase

Genes in model organisms
Saccharomyces cerevisiae (budding yeast): MAL32, IMA1, MAL12, IMA3, IMA5, IMA4, IMA2
Bacillus subtilis subsp. subtilis 168: ycdG, malL

Cross-references
COG: COG0366
GO: 0004574
CAZy: GH13

References
Yamamoto K et al. Val216 decides the substrate specificity of alpha-glucosidase in Saccharomyces cerevisiae. Eur J Biochem 271:3414-20 (2004) doi:10.1111/j.1432-1033.2004.04276.x
